SynGO synapse annotation of Gpr151
GO-CAM causal activity model. Organism: Mus musculus.
Rationale: "Addition of forskolin, which raises cAMP levels, increased the amplitude of light eEPSCs in Chat-ChR2 mice (from 978 ± 129 pA to 1615 ± 155 pA, unpaired t test, *P = 0.01) (Fig. 3 F and G). However, the amplitude was not altered in Chat-ChR2xGpr151-KO upon forskolin application and remained smaller than WT levels (from 479 ± 62 pA to 390 ± 153 pA) (Fig. 3 F and G). This suggests that the absence of GPR151 compromises the coupling of cAMP signaling to neurotransmitter release machinery in habenula neurons." "Next, we used the Paired Pulse Ratio (PPR) to measure presynaptic release probability upon light stimulation. This stimulation paradigm measurement is commonly used to evaluate the effects of nicotine, which acts presynaptically to increase release probability at several synapses (27). At basal conditions, the PPR was similar between genotypes (compare black to red in Fig. 3 H-J). However, nicotine application in Chat-ChR2 slices increases the probability of the initial presynaptic release of the readily releasable pool of vesicles and therefore reduces the PPR (Fig. 3 H and J). In contrast, the PPR of Chat-ChR2xGpr151-KO does not change upon nicotine application (Fig. 3 I and J). The increased rate of spontaneous release, decreased evoked EPSC, and unchanged PPR upon nicotine administration in Gpr151-KO mice point to a critical role of GPR151 in synaptic activity of habenular neurons." Fig. S2a,b: The majority of GPR151-expressing neurons (70%) are cholinergic neurons.. Experimental description: Result text: "We observed that the frequency, but not the amplitudes, of mEPSCs is increased in Gpr151-KO mice (Fig. 3 A-C)"
Gene products: Gpr151

Annotated activities:
1. activity of Gpr151 [PMID 32098843]
   part of: regulation of synaptic vesicle exocytosis (occurs in cholinergic synapse (part of midbrain)) [PMID 32098843]